Compound: N-Acetyl-D-glucosamino-1,5-lactone
KEGG compound C22488

Properties
* Formula: C8H13NO6
* Exact mass: 219.0743
* Mol weight: 219.19

Reactions
* N-Acetyl-D-glucosamine + Oxygen <=> N-Acetyl-D-glucosamino-1,5-lactone + Hydrogen peroxide (R12973, EC 1.1.3.29)
* N-Acetyl-D-glucosamino-1,5-lactone + H2O <=> N-Acetyl-D-glucosaminate (R12974, EC 1.1.3.29)

Cross-references
* CAS: 19026-22-3
* PubChem: 497619847
* PDB-CCD: GDL[PDBj]
